iCstrKCNa01FB23 (BioModels MODEL2304270005): Fatty acid degradation
Organism: Corynebacterium striatum
37 reactions and 12 genes.

1. Fatty acid  CoA ligase  hexadecanoate (FACOAL160), EC 6.2.1.3
   ATP + Coenzyme A + Hexadecanoate (n-C16:0) → AMP + Palmitoyl-CoA (n-C16:0CoA) + Diphosphate  (cytosol)
   Genes: WP_086890927 or WP_086892149 or WP_086892198

2. Glutaryl-CoA synthetase (GLCOAS), EC 6.2.1.6
   ATP + Coenzyme A + Glutarate → ADP + Phosphate + Glutaryl-CoA  (cytosol)

3. Glutaryl-CoA dehydrogenase (citosol) (GLUTCOADHc), EC 1.3.99.7
   Flavin adenine dinucleotide oxidized + H+ + Glutaryl-CoA → Crotonoyl-CoA + CO2 + Flavin adenine dinucleotide reduced  (cytosol)
   Genes: WP_086891917

4. 3-hydroxyacyl-CoA dehydratase (3-hydroxybutanoyl-CoA) (ECOAH1), EC 4.2.1.55
   (S)-3-Hydroxybutanoyl-CoA ⇌ Crotonoyl-CoA + H2O  (cytosol)
   Genes: WP_049146700 or WP_049146705 or WP_086890687

5. Acetyl-CoA C-acetyltransferase (ACACT1r), EC 2.3.1.9
   2 Acetyl-CoA ⇌ Acetoacetyl-CoA + Coenzyme A  (cytosol)
   Genes: WP_086890533 or WP_086890755 or WP_086891914

6. 3-hydroxyacyl-CoA dehydrogenase (acetoacetyl-CoA) (HACD1), EC 1.1.1.35
   Acetoacetyl-CoA + H+ + Nicotinamide adenine dinucleotide - reduced ⇌ (S)-3-Hydroxybutanoyl-CoA + Nicotinamide adenine dinucleotide  (cytosol)
   Genes: WP_049146698

7. 3-ketoacyl-CoA thiolase (KAT1), EC 2.3.1.9
   Acetoacetyl-CoA + Coenzyme A → 2 Acetyl-CoA  (cytosol)
   Genes: WP_086890755

8. Acetyl-CoA C-acyltransferase (butanoyl-CoA) (r) (ACACT2r), EC 2.3.1.9
   Acetyl-CoA + Butanoyl-CoA ⇌ 3-Oxohexanoyl-CoA + Coenzyme A  (cytosol)
   Genes: WP_086890755

9. 3-hydroxyacyl-CoA dehydrogenase (3-oxohexanoyl-CoA) (HACD2), EC 1.1.1.35
   3-Oxohexanoyl-CoA + H+ + Nicotinamide adenine dinucleotide - reduced ⇌ (S)-3-Hydroxyhexanoyl-CoA + Nicotinamide adenine dinucleotide  (cytosol)
   Genes: WP_049146698 or WP_086891915

10. 3-hydroxyacyl-CoA dehydratase (3-hydroxyhexanoyl-CoA) (ECOAH2), EC 4.2.1.74
   (S)-3-Hydroxyhexanoyl-CoA ⇌ H2O + Trans-Hex-2-enoyl-CoA  (cytosol)
   Genes: WP_049146700 or WP_049146705

11. Acyl-CoA dehydrogenase (hexanoyl-CoA) (ACOAD2f), EC 1.3.99.3
   Flavin adenine dinucleotide oxidized + Hexanoyl-CoA (n-C6:0CoA) ⇌ Flavin adenine dinucleotide reduced + Trans-Hex-2-enoyl-CoA  (cytosol)

12. 3-ketoacyl-CoA thiolase (KAT2), EC 2.3.1.9
   3-Oxohexanoyl-CoA + Coenzyme A → Acetyl-CoA + Butanoyl-CoA  (cytosol)
   Genes: WP_086890755

13. Acetyl-CoA C-acyltransferase (hexanoyl-CoA) (r) (ACACT3r), EC 2.3.1.9
   Acetyl-CoA + Hexanoyl-CoA (n-C6:0CoA) ⇌ 3-Oxooctanoyl-CoA + Coenzyme A  (cytosol)
   Genes: WP_086890755

14. 3-hydroxyacyl-CoA dehydrogenase (3-oxooctanoyl-CoA) (HACD3), EC 1.1.1.35
   3-Oxooctanoyl-CoA + H+ + Nicotinamide adenine dinucleotide - reduced ⇌ (S)-3-Hydroxyoctanoyl-CoA + Nicotinamide adenine dinucleotide  (cytosol)
   Genes: WP_049146698 or WP_086891915

15. 3-hydroxyacyl-CoA dehydratase (3-hydroxyoctanoyl-CoA) (ECOAH3), EC 4.2.1.74
   (S)-3-Hydroxyoctanoyl-CoA ⇌ H2O + Trans-Oct-2-enoyl-CoA  (cytosol)
   Genes: WP_049146700 or WP_049146705

16. Acyl-CoA dehydrogenase (octanoyl-CoA) (ACOAD3f), EC 1.3.99.3
   Flavin adenine dinucleotide oxidized + Octanoyl-CoA (n-C8:0CoA) ⇌ Flavin adenine dinucleotide reduced + Trans-Oct-2-enoyl-CoA  (cytosol)

17. 3-ketoacyl-CoA thiolase (KAT3), EC 2.3.1.9
   3-Oxooctanoyl-CoA + Coenzyme A → Acetyl-CoA + Hexanoyl-CoA (n-C6:0CoA)  (cytosol)
   Genes: WP_086890755

18. Acetyl-CoA C-acyltransferase (octanoyl-CoA) (r) (ACACT4r), EC 2.3.1.9
   Acetyl-CoA + Octanoyl-CoA (n-C8:0CoA) ⇌ 3-Oxodecanoyl-CoA + Coenzyme A  (cytosol)
   Genes: WP_086890755

19. 3-hydroxyacyl-CoA dehydrogenase (3-oxodecanoyl-CoA) (HACD4), EC 1.1.1.35
   3-Oxodecanoyl-CoA + H+ + Nicotinamide adenine dinucleotide - reduced ⇌ (S)-3-Hydroxydecanoyl-CoA + Nicotinamide adenine dinucleotide  (cytosol)
   Genes: WP_049146698 or WP_086891915

20. 3-hydroxyacyl-CoA dehydratase (3-hydroxydecanoyl-CoA) (ECOAH4), EC 4.2.1.74
   (S)-3-Hydroxydecanoyl-CoA ⇌ Trans-Dec-2-enoyl-CoA + H2O  (cytosol)
   Genes: WP_049146700 or WP_049146705

21. 3-ketoacyl-CoA thiolase (KAT4), EC 2.3.1.9
   3-Oxodecanoyl-CoA + Coenzyme A → Acetyl-CoA + Octanoyl-CoA (n-C8:0CoA)  (cytosol)
   Genes: WP_086890755

22. Acetyl-CoA C-acyltransferase (dodecanoyl-CoA) (r) (ACACT6r), EC 2.3.1.9
   Acetyl-CoA + Dodecanoyl-CoA (n-C12:0CoA) ⇌ 3-Oxotetradecanoyl-CoA + Coenzyme A  (cytosol)
   Genes: WP_086890755

23. 3-hydroxyacyl-CoA dehydrogenase (3-oxotetradecanoyl-CoA) (HACD6), EC 1.1.1.35
   3-Oxotetradecanoyl-CoA + H+ + Nicotinamide adenine dinucleotide - reduced ⇌ (S)-3-Hydroxytetradecanoyl-CoA + Nicotinamide adenine dinucleotide  (cytosol)
   Genes: WP_049146698 or WP_086891915

24. 3-hydroxyacyl-CoA dehydratase (3-hydroxytetradecanoyl-CoA) (ECOAH6), EC 4.2.1.74
   (S)-3-Hydroxytetradecanoyl-CoA ⇌ H2O + Trans-Tetradec-2-enoyl-CoA  (cytosol)
   Genes: WP_049146700 or WP_049146705

25. Acyl-CoA dehydrogenase (tetradecanoyl-CoA) (ACOAD6f), EC 1.3.99.3
   Flavin adenine dinucleotide oxidized + Tetradecanoyl-CoA (n-C14:0CoA) ⇌ Flavin adenine dinucleotide reduced + Trans-Tetradec-2-enoyl-CoA  (cytosol)

26. 3-hydroxyacyl-CoA dehydrogenase (3-oxotetradecanoyl-CoA) (HACD6i), EC 1.1.1.35
   (S)-3-Hydroxytetradecanoyl-CoA + Nicotinamide adenine dinucleotide → 3-Oxotetradecanoyl-CoA + H+ + Nicotinamide adenine dinucleotide - reduced  (cytosol)

27. 3-ketoacyl-CoA thiolase (KAT6), EC 2.3.1.9
   3-Oxotetradecanoyl-CoA + Coenzyme A → Acetyl-CoA + Dodecanoyl-CoA (n-C12:0CoA)  (cytosol)
   Genes: WP_086890755

28. Acetyl-CoA C-acyltransferase (tetradecanoyl-CoA) (r) (ACACT7r), EC 2.3.1.9
   Acetyl-CoA + Tetradecanoyl-CoA (n-C14:0CoA) ⇌ 3-Oxohexadecanoyl-CoA + Coenzyme A  (cytosol)
   Genes: WP_086890755

29. 3-hydroxyacyl-CoA dehydrogenase (3-oxohexadecanoyl-CoA) (HACD7), EC 1.1.1.35
   3-Oxohexadecanoyl-CoA + H+ + Nicotinamide adenine dinucleotide - reduced ⇌ (S)-3-Hydroxyhexadecanoyl-CoA + Nicotinamide adenine dinucleotide  (cytosol)
   Genes: WP_049146698 or WP_086891915

30. 3-hydroxyacyl-CoA dehydratase (3-hydroxyhexadecanoyl-CoA) (ECOAH7), EC 4.2.1.74
   (S)-3-Hydroxyhexadecanoyl-CoA ⇌ H2O + Trans-Hexadec-2-enoyl-CoA  (cytosol)
   Genes: WP_049146700 or WP_049146705

31. 3-ketoacyl-CoA thiolase (KAT7), EC 2.3.1.9
   3-Oxohexadecanoyl-CoA + Coenzyme A → Acetyl-CoA + Tetradecanoyl-CoA (n-C14:0CoA)  (cytosol)
   Genes: WP_086890755

32. Acyl-CoA dehydrogenase (dodecanoyl-CoA) (ACOAD5f), EC 1.3.99.3
   Dodecanoyl-CoA (n-C12:0CoA) + Flavin adenine dinucleotide oxidized → Trans-Dodec-2-enoyl-CoA + Flavin adenine dinucleotide reduced  (cytosol)

33. 3-hydroxyacyl-CoA dehydratase (3-hydroxydodecanoyl-CoA) (ECOAH5), EC 4.2.1.74
   (S)-3-Hydroxydodecanoyl-CoA ⇌ Trans-Dodec-2-enoyl-CoA + H2O  (cytosol)
   Genes: WP_049146700 or WP_049146705

34. Acetyl-CoA C-acyltransferase (decanoyl-CoA) (r) (ACACT5r), EC 2.3.1.9
   3-Oxododecanoyl-CoA + Coenzyme A → Acetyl-CoA + Decanoyl-CoA (n-C10:0CoA)  (cytosol)
   Genes: WP_086890755

35. 3-hydroxyacyl-CoA dehydrogenase (3-oxododecanoyl-CoA) (HACD5), EC 1.1.1.35
   3-Oxododecanoyl-CoA + H+ + Nicotinamide adenine dinucleotide - reduced ⇌ (S)-3-Hydroxydodecanoyl-CoA + Nicotinamide adenine dinucleotide  (cytosol)
   Genes: WP_049146698 or WP_086891915

36. 3-hydroxyacyl-CoA dehydrogenase (3-oxododecanoyl-CoA) (HACD5i), EC 1.1.1.35
   (S)-3-Hydroxydodecanoyl-CoA + Nicotinamide adenine dinucleotide → 3-Oxododecanoyl-CoA + H+ + Nicotinamide adenine dinucleotide - reduced  (cytosol)

37. 3-ketoacyl-CoA thiolase (KAT5), EC 2.3.1.9
   3-Oxododecanoyl-CoA + Coenzyme A → Acetyl-CoA + Decanoyl-CoA (n-C10:0CoA)  (cytosol)
   Genes: WP_086890755

Genes: WP_086890533, WP_086890755, WP_086891914, WP_049146700, WP_049146705, WP_086890687, WP_086890927, WP_086892149, WP_086892198, WP_086891917, WP_049146698, WP_086891915